MNXR175514: Allene oxide synthase

Reaction: (9Z,13S)-12,13-epoxyoctadeca-9,11-dienoate + H2O = (9Z,11E,13S,14Z)-13-hydroperoxyoctadeca-9,11,14-trienoate
Not balanced or not checked.
EC numbers: 4.2.1.92 (hydroperoxide dehydratase)

The same reaction in each source database:
- ModelSEED rxn19913 (Allene oxide synthase; (9Z,11E,14Z)-(13S)-hydroperoxyoctadeca-9,11,14-trienoate 12,13-hydro-lyase; HYDROPEROXIDE-DEHYDRATASE-RXN.c; Hydroperoxide isomerase): 2 H+ + (9Z,11E,14Z)-(13S)-hydroperoxyoctadeca-(9,11,14)-trienoate = H2O + 13(S)-EOD
- ModelSEED rxn38156 (Allene oxide synthase; (9Z,11E,14Z)-(13S)-hydroperoxyoctadeca-9,11,14-trienoate 12,13-hydro-lyase; HYDROPEROXIDE-DEHYDRATASE-RXN.d; Hydroperoxide isomerase): 2 H+ + (9Z,11E,14Z)-(13S)-hydroperoxyoctadeca-(9,11,14)-trienoate = H2O + 13(S)-EOD
